A biotransformation pathway from the EAWAG-BBD package
Billions of pounds of phenol are produced and used anually in the United States. The largest single use of phenol is in the production of plastics, but it is also used in the synthesis of caprolactam, a precursor for nylon 6 and other man-made fibers. Phenolic compounds are among the most prominent ground water contaminants. Although it is synthesized industrially, phenol is also found naturally in animal wastes and other organic materials. It is often formed by the activity of microorganisms, which can chemically modify a variety of xenobiotic and naturally occurring phenolic compounds. The aerobic phenol degradation pathway is shown elsewhere. [http://www.ncbi.nlm.nih.gov/pubmed/94190123|Lack and Fuchs (1994)] propose that, in the denitrifying Pseudomonas strain K 172, a phenol kinase transfers a phosphate group from an unknown donor to phenol, forming phenylphosphate which is then further metabolized. [http://www.ncbi.nlm.nih.gov/pubmed/7744052|He and Wiegel (1995)] show that 4-hydroxybenzoate decarboxylase catalyzes the conversion of phenol to 4-hydroxybenzoate via anaerobic carboxylation in a Clostridium species.

Pathway: Phenol (anaerobic) (enviPath, EAWAG-BBD).